Model for role of the Wnt signaling pathways in age-regulation
A dual role of the Wnt signaling pathway during aging in Caenorhabditis elegans. Marco Lezzerini, et al. Aging Cell. 2014 Feb;13(1):8-18. PMC4326866, F6

Model for role of the Wnt signaling pathways in age-regulation. The activity of the Wnt signaling pathway increases as worms age, leading to increased expression of elt-5 GATA transcription factor. This GATA transcription factor represses the expression of elt-3 in old worms. Changes in the elt-3 GATA transcription factor activate a cascade of downstream effects, which causes aging. The elt-3/elt-5 GATA transcriptional circuit could be one of a number of genetic programs that are under control of the Wnt signaling pathway during aging. In addition to developmental programs for aging, Wnt signaling might regulate genes responsible for cellular stress response, but not for oxidative damage.

Candidate Caenorhabditis elegans genes, from OCR of the figure and alias matching: lin-44, cwn-1, mom-2, cwn-2, egl-20, elt-3
